Organism: Homo sapiens
Modification: phosphorylation

Substrates and sites (the sources may list a subunit or partner of the modifying enzyme):
- ATF4: Ser245 [phosphoELM; PMID 15109498]
- ATXN1: Ser775 [PhosphoSite]
- BAD: Ser75 [HPRD, KEA, PhosphoSite, RLIMS-P, SIGNOR, phosphoELM; PMID 10521512, 10837486, 10880354, 12897128, 9381178, 11983683, 15037618, 15226424, 15972258, 16403219, 10558990, 19282669]; Ser99 [HPRD, PhosphoSite, phosphoELM]; Ser118 [HPRD, KEA, PhosphoSite, SIGNOR, phosphoELM; PMID 10837486, 10949026, 18669648, 18707149, 20166139, 16403219]
- CDKN1B: Thr198 [HPRD, PhosphoSite, phosphoELM; PMID 14504289]
- CREB1: Ser133 [HPRD, KEA, PhosphoSite, phosphoELM; PMID 11175347, 11698596, 8688081, 9687510, 9829964, 11018520, 11160957, 11909979, 11969286, 12235136, 12356771, 15733869, 7958915, 8887554, 9528766]
- DAPK1: Ser289 [KEA, PhosphoSite, phosphoELM; PMID 16213824]
- EEF2K: Ser366 [KEA; PMID 11171059, 11500364, 14709557, 15024086]
- ESR1: Ser118 [HPRD, PhosphoSite, phosphoELM]; Ser167 [HPRD, KEA, PhosphoSite, phosphoELM; PMID 11139588, 11432835, 11507039, 7838153, 9528769]
- FLNA: Ser2152 [HPRD, KEA, PhosphoSite, phosphoELM; PMID 12198493, 15024089]
- FOS: Ser362 [HPRD, KEA, PhosphoSite, phosphoELM; PMID 1545828, 8248197, 9920881, 11585927]
- GMFB: Thr27 [HPRD, KEA, PhosphoSite, phosphoELM; PMID 9030586]
- GSK3B: Ser9 [HPRD, KEA, PhosphoSite, phosphoELM; PMID 11035810, 12054501, 12147701, 16039586, 16543730, 8524413]
- L1CAM: Ser1152 [HPRD, KEA, PhosphoSite, Reactome, SIGNOR, phosphoELM; PMID 8663493]
- MEF2C: Ser192 [phosphoELM; PMID 17630987]
- NFATC4: Ser676 [phosphoELM; PMID 15657420]; Ser739 [PhosphoSite, phosphoELM]
- NFKBIA: Ser32 [SIGNOR; PMID 20385620]
- NR4A1: Ser351 [SIGNOR; PMID 11883936]
- RPS6: Ser235 [HPRD, PhosphoSite, phosphoELM]; Ser236 [HPRD, PhosphoSite, phosphoELM]
- RPS6KA1: Ser221 [KEA; PMID 10480933, 7642538, 9430688]; Ser230 [HPRD, KEA, PhosphoSite, phosphoELM; PMID 10480933, 7642538, 9430688]
- [this protein]: Ser218 [HPRD, KEA, PhosphoSite; PMID 17192257]; Thr222 [HPRD, KEA; PMID 17192257]; Ser226 [HPRD, KEA, PhosphoSite, phosphoELM; PMID 17192257]; Thr230 [HPRD, KEA, PhosphoSite; PMID 17192257]; Thr570 [PhosphoSite]
- RPTOR: Ser719 [HPRD, PhosphoSite, phosphoELM]; Ser722 [HPRD, PhosphoSite, phosphoELM]
- RRN3: Ser649 [phosphoELM; PMID 12620228]
- SLC9A1: Ser703 [HPRD, KEA, PhosphoSite, RLIMS-P, phosphoELM; PMID 10400637, 11279064]
- SRF: Ser103 [HPRD, KEA, PhosphoSite, Sparser, phosphoELM; PMID 10318869, 10753652, 12171911, 8413226, 32933333]
- STK11: Ser428 [HPRD, KEA, PhosphoSite, phosphoELM; PMID 11297520, 11853558]
- TSC2: Ser1754 [KEA; PMID 15342917]; Ser1755 [KEA; PMID 15342917]; Ser1798 [HPRD, KEA, PhosphoSite, phosphoELM; PMID 15342917]

Enzyme: RPS6KA2
Protein name: Ribosomal protein S6 kinase alpha-2